An enzyme class
Reactions measured:
- H2O + O2 + Sarcosine <-> Glycine + H2O2 + Formaldehyde
- O2 + 3,4-Dehydro-L-proline <-> H2O2 + Pyrrole-2-carboxylate
- O2 + delta1-Piperideine-2-carboxylate <-> H2O2 + Picolinic acid
- H2O + O2 + N-Methyl-L-tryptophan <-> L-Tryptophan + H2O2 + Formaldehyde
- H2O + O2 + alpha-methylspermine <-> H2O2 + 3-Aminopropanal + alpha-methylspermidine
- H2O + O2 + Spermine <-> H2O2 + 3-Aminopropanal + Spermidine
- H2O + O2 + Bis-alpha-methylspermine <-> H2O2 + 3-Aminopropanal + Bis-alpha-methylspermidine
- O2 + Fructosyl propylamine <-> H2O2 + Propylamine + Glucosone
- O2 + N-Methyldopa <-> H2O2 + 7,8-Dihydroxy-1,2,3,4-tetrahydroisoquinoline-3-carboxylate
- O2 + N-Methyl-L-dopa <-> H2O2 + (3S)-7,8-Dihydroxy-1,2,3,4-tetrahydroisoquinoline-3-carboxylate
- O2 + N-Methyl-L-tyrosine <-> H2O + L-Tyrosine + Formaldehyde
- O2 + N-Methyl-meta-tyrosine <-> H2O + Formaldehyde + meta-Tyrosine
- N-Methyldopa + FsqB <-> Enzyme-ligand complex
- N-Methyl-L-dopa + FsqB <-> Enzyme-ligand complex
- N-Methyl-meta-tyrosine + FsqB <-> Enzyme-ligand complex

EC 1.5.3, With oxygen as acceptor (SABIO-RK enzyme)
Class: Oxidoreductases > Acting on the CH-NH group of donors > With oxygen as acceptor